Gm15800: innate immunity interactions
Curated in InnateDB. Organism: Mus musculus.

Tal1 interacts with Gm15800 (physical association; Gm15800 dna). chromatin immunoprecipitation assay, hematopoietic progenitor cell, hematopoietic cell line, PMID 19346495